L-leucine biosynthesis in Neurospora crassa (strain ATCC 24698 / 74-OR23-1A / CBS 708.71 / DSM 1257 / FGSC 987)

Class: Amino-acid biosynthesis

Sub-pathway: L-leucine from 3-methyl-2-oxobutanoate
Step 3 of 4: 3-isopropylmalate dehydrogenase, gene leu-1, UniProt P34738, EC 1.1.1.85
  (2R,3S)-3-isopropylmalate + NAD(+) = 4-methyl-2-oxopentanoate + CO2 + NADH [RHEA:32271]
  Cofactors: Mg(2+), Mn(2+)
  Location: Cytoplasm
